# yqxI to yqxJ operon

Organism: Bacillus subtilis 168
Source: SubtiWiki

Genes in order:
1. yqxI (BSU_25890): unknown
2. yqxJ (BSU_25880): unknown

Repressed by: abrB, ccpA
Activated by: spo0A
